14,15-epoxy-(5Z,8Z,11Z)-eicosatrienoate + H2O = 14,15-dihydroxy-(5Z,8Z,11Z)-eicosatrienoate
Rhea reaction RHEA:44040

Left side:
- 14,15-epoxy-(5Z,8Z,11Z)-eicosatrienoate [14,15-EET(1−)]: CHEBI:84024; formula C20H31O3, charge -1; SMILES CCCCCC1OC1C/C=C\C/C=C\C/C=C\CCCC(=O)[O-]
- H2O [water]: CHEBI:15377; formula H2O, charge 0; SMILES O
Right side:
- 14,15-dihydroxy-(5Z,8Z,11Z)-eicosatrienoate [(5Z,8Z,11Z)-14,15-dihydroxyicosatrienoate]: CHEBI:84029; formula C20H33O4, charge -1; SMILES CCCCCC(O)C(O)C/C=C\C/C=C\C/C=C\CCCC(=O)[O-]
Reaction SMILES (left to right): CCCCCC1OC1C/C=C\C/C=C\C/C=C\CCCC(=O)[O-].[H]O[H]>>CCCCCC(O)C(O)C/C=C\C/C=C\C/C=C\CCCC(=O)[O-]
Status: approved, chemically balanced.
Gene Ontology function: GO:0004301 epoxide hydrolase activity
Cross-references: Reactome R-HSA-9915994.1; KEGG R07108
Specific form of: an epoxide + H2O = an ethanediol (RHEA:19037)
General form of 3 reaction(s):
- (14R,15S)-epoxy-(5Z,8Z,11Z)-eicosatrienoate + H2O = (14R,15R)-dihydroxy-(5Z,8Z,11Z)-eicosatrienoate (RHEA:53976)
- (14S,15R)-epoxy-(5Z,8Z,11Z)-eicosatrienoate + H2O = (14R,15R)-dihydroxy-(5Z,8Z,11Z)-eicosatrienoate (RHEA:53992)
- (14S,15R)-epoxy-(5Z,8Z,11Z)-eicosatrienoate + H2O = (14S,15S)-dihydroxy-(5Z,8Z,11Z)-eicosatrienoate (RHEA:53996)

Enzymes curated in Swiss-Prot (8 proteins, 6 organisms):
- Caenorhabditis elegans: ceeh-1, Epoxide hydrolase 1 (G5EBI4; physiological direction left-to-right; experimental; PMID:18267101)
- Homo sapiens (Human): EPHX2, Bifunctional epoxide hydrolase 2 (P34913; physiological direction left-to-right; experimental; PMID:22798687); EPHX3, Epoxide hydrolase 3 (Q9H6B9; physiological direction left-to-right; experimental; PMID:22798687)
- Pseudomonas aeruginosa (strain UCBPP-PA14): cif, CFTR inhibitory factor (A0A0H2ZD27; physiological direction left-to-right; experimental; PMID:27980032, PMID:28392259)
- Mus musculus (Mouse): Ephx2, Bifunctional epoxide hydrolase 2 (P34914; physiological direction left-to-right; by similarity); Ephx3, Epoxide hydrolase 3 (Q3V1F8; physiological direction left-to-right; by similarity)
- Rattus norvegicus (Rat): Ephx2, Bifunctional epoxide hydrolase 2 (P80299; physiological direction left-to-right; by similarity)
- Xenopus tropicalis (Western clawed frog) (Silurana tropicalis): ephx3, Epoxide hydrolase 3 (Q0IIS3; physiological direction left-to-right; by similarity)

Literature: PMID:22798687, PMID:18267101
